Protein: SRF (serum response factor)
Organism: Homo sapiens
Source: PhosphoSitePlus regulatory sites
Protein type: Motility/polarity/chemotaxis; Transcription factor
UniProt: P11831

Modified sites with a known effect (10):
- S83 phosphorylation: YSGSEGDsESGEEEE | function: molecular association, regulation | other binding: DNA (induced) | PMID 1547771
- S85 phosphorylation: GSEGDSEsGEEEELG | function: molecular association, regulation | other binding: DNA (induced) | PMID 1547771
- S103 phosphorylation: RGLKRSLsEMEIGMV | function: molecular association, regulation | process: transcription, altered | other binding: DNA (induced) | PMID 11859076; 1547771; 23548149; 8413226
- K147 sumoylation: TRGRVKIkMEFIDNK | process: transcription, inhibited | PMID 12788062
- T159 phosphorylation: DNKLRRYtTFSKRKT | domain SRF-TF | function: activity, induced | process: transcription, induced; transcription, inhibited | PMID 12809504; 19778940
- S162 phosphorylation: LRRYTTFsKRKTGIM | domain SRF-TF | process: transcription, inhibited | PMID 16537394; 19778940
- K165 methylation: YTTFSKRkTGIMKKA | process: cell differentiation, induced; transcription, induced | other binding: DNA (induced) | PMID 33564100
- S224 phosphorylation: TCLNSPDsPPRSDPT | function: molecular association, regulation; acetylation; methylation | process: transcription, induced | protein binding: MKL1 (induced) | note: regulates histone acetylation and methylation | PMID 34381779
- S251 phosphorylation: TDLTYQVsESDSSGE | process: transcription, inhibited | PMID 8375385
- S253 phosphorylation: LTYQVSEsDSSGETK | process: transcription, inhibited | PMID 8375385
